RPL6: pathway-derived functional interactions
Reactome functional interaction network. Organism: Homo sapiens.

RPL6 acts on [catalysis, same complex, shared input] EEF1A1.
RPL6 acts on [catalysis] EIF2S1, EIF2S2, EIF2S3.
RPL6 acts on and is acted on by [catalysis, same complex, shared input] FAU, RPL10, RPL10A, RPL11, RPL12, RPL13, RPL13A, RPL14, RPL15, RPL17, RPL18, RPL18A, RPL19, RPL21, RPL22, RPL23, RPL23A, RPL24, RPL26, RPL27, RPL27A, RPL28, RPL29, RPL3, RPL30, RPL31, RPL32, RPL34, RPL35, RPL35A, RPL36, RPL36A, RPL37, RPL37A, RPL38, RPL39, RPL4, RPL41, RPL5, RPL7, RPL7A, RPL8, RPL9, RPLP0, RPLP1, RPLP2, RPS10, RPS11, RPS12, RPS13, RPS14, RPS15, RPS15A, RPS16, RPS17, RPS18, RPS19, RPS2, RPS20, RPS21, RPS23, RPS24, RPS25, RPS26, RPS27, RPS27A, RPS28, RPS29, RPS3, RPS3A, RPS4X, RPS4Y1, RPS5, RPS6, RPS7, RPS8, RPS9, RPSA, UBA52.
RPL6 is acted on by [activation] DNAJC3, GRSF1.
RPL6 is acted on by [catalysis, same complex, shared input] SECISBP2.
RPL6 is acted on by [catalysis] SEC11A, SEC11C, SPCS1, SPCS2, SPCS3.
RPL6 is functionally linked, without direction, to [same complex, shared input] CASC3, DDOST, EEFSEC, EIF4A3, EIF4G1, EIF5B, ETF1, GSPT1, GSPT2, IMPACT, MAGOH, MAGOHB, NCBP1, NCBP2, PABPC1, PPP2CA, PPP2R1A, PPP2R2A, RBM8A, RNPS1, RPN1, RPN2, SEC61B, SEC61G, SMG1, SMG5, SMG6, SMG7, SMG8, SMG9, SRP14, SRP19, SRP54, SRP68, SRP72, SRP9, SRPRA, SRPRB, SSR1, SSR2, SSR3, SSR4, TRAM1, UPF1, UPF2, UPF3A, UPF3B.
RPL6 is functionally linked, without direction, to [same complex] EIF2AK4, GCN1.
RPL6 is functionally linked, without direction, to [shared input] DCP1A, EEF2, EIF1AX, PNRC2.